Organism: Bradyrhizobium sp. (strain BTAi1 / ATCC BAA-1182)

Member: Ubiquinone/menaquinone biosynthesis C-methyltransferase UbiE, gene ubiE (BBta_0081), UniProt A5E888, EC 2.1.1.163, 2.1.1.201
  a 2-demethylmenaquinol + S-adenosyl-L-methionine = a menaquinol + S-adenosyl-L-homocysteine + H(+) [RHEA:42640]
  a 2-methoxy-6-(all-trans-polyprenyl)benzene-1,4-diol + S-adenosyl-L-methionine = a 5-methoxy-2-methyl-3-(all-trans-polyprenyl)benzene-1,4-diol + S-adenosyl-L-homocysteine + H(+) [RHEA:28286]
  Evidence for the pathway: by sequence model

Pathway: ubiquinone biosynthesis (cofactor biosynthesis) in Bradyrhizobium sp. (strain BTAi1 / ATCC BAA-1182).
